An enzyme

[Reaction]
  O-phospho-L-seryl-tRNASec + selenophosphate + H2O = L-selenocysteinyl-tRNASec + 2 phosphate

[Reactions in KEGG]
  O-Phosphoseryl-tRNA(Sec) + Selenophosphoric acid + H2O <=> L-Selenocysteinyl-tRNA(Sec) + 2 Orthophosphate (R08224)

[Substrates]
  O-phospho-L-seryl-tRNASec; selenophosphate; H2O

[Products]
  L-selenocysteinyl-tRNA(Sec); phosphate

[Pathways]
  Selenocompound metabolism (map00450)
  Aminoacyl-tRNA biosynthesis (map00970)
  Metabolic pathways (map01100)

The enzyme described above: O-phospho-L-seryl-tRNASec:L-selenocysteinyl-tRNA synthase
EC 2.9.1.2
Class: Transferases > Transferring selenium-containing groups > Selenotransferases
Systematic name: selenophosphate:O-phospho-L-seryl-tRNASec selenium transferase
Also called: MMPSepSecS; SepSecS; SLA/LP; O-phosphoseryl-tRNA:selenocysteinyl-tRNA synthase; O-phospho-L-seryl-tRNA:L-selenocysteinyl-tRNA synthase

[Comment]
  A pyridoxal-phosphate protein [4]. In archaea and eukarya selenocysteine formation is achieved by a two-step process: EC 2.7.1.164 (O-phosphoseryl-tRNASec kinase) phosphorylates the endogenous L-seryl-tRNASec to O-phospho-L-seryl-tRNASec, and then this misacylated amino acid-tRNA species is converted to L-selenocysteinyl-tRNASec by Sep-tRNA:Sec-tRNA synthase.

[Orthologs]
  O-phospho-L-seryl-tRNASec:L-selenocysteinyl-tRNA synthase (SEPSECS, K03341): human SEPSECS

[History]
  EC 2.9.1.2 created 2009, modified 2014

[References]
  Palioura S et al. The human SepSecS-tRNASec complex reveals the mechanism of selenocysteine formation. Science 325:321-5 (2009) PMID:19608919
  Araiso Y et al. Structural insights into RNA-dependent eukaryal and archaeal selenocysteine formation. Nucleic Acids Res 36:1187-99 (2008) PMID:18158303
  Aeby E et al. The canonical pathway for selenocysteine insertion is dispensable in Trypanosomes. Proc Natl Acad Sci U S A 106:5088-92 (2009) PMID:19279205
  Yuan J et al. RNA-dependent conversion of phosphoserine forms selenocysteine in eukaryotes and  archaea. Proc Natl Acad Sci U S A 103:18923-7 (2006) PMID:17142313
